EPB49: innate immunity interactions
Curated in InnateDB. Organism: Homo sapiens.

APP physically associates with EPB49 (physical association). protein array, PMID 21832049